MNXR106864: acetyl-CoA:D-glucosamine N-acetyltransferase

Reaction: acetyl-CoA + beta-D-glucosamine = N-acetyl-D-glucosamine + CoA
Mass and charge balanced.
Compounds:
- acetyl-CoA (MNXM1104266; chebi:57288), C23H34N7O17P3S, charge -4, SMILES CC(=O)SCCNC(=O)CCNC(=O)[C@H](O)C(C)(C)COP(=O)([O-])OP(=O)([O-])OC[C@H]1O[C@@H](N2C=NC3=C2N=CN=C3N)[C@H](O)[C@@H]1OP(=O)([O-])[O-]
- beta-D-glucosamine (MNXM1105684; chebi:28393), C6H13NO5, charge 0, SMILES N[C@@H]1[C@@H](O)[C@H](O)[C@@H](CO)O[C@H]1O
- N-acetyl-D-glucosamine (MNXM1105935; chebi:506227), C8H15NO6, charge 0, SMILES CC(=O)N[C@H]1C(O)O[C@H](CO)[C@@H](O)[C@@H]1O
- CoA (MNXM727276; chebi:57287), C21H32N7O16P3S, charge -4, SMILES CC(C)(COP(=O)([O-])OP(=O)([O-])OC[C@H]1O[C@@H](N2C=NC3=C2N=CN=C3N)[C@H](O)[C@@H]1OP(=O)([O-])[O-])[C@@H](O)C(=O)NCCC(=O)NCCS
EC numbers: 2.3.1.3 (glucosamine N-acetyltransferase)

The same reaction in each source database:
- KEGG R01204 (acetyl-CoA:D-glucosamine N-acetyltransferase): Acetyl-CoA + D-Glucosamine <=> CoA + N-Acetyl-D-glucosamine
- MetaCyc GLUCOSAMINE-N-ACETYLTRANSFERASE-RXN: acetyl-CoA + D-glucosamine => N-acetyl-D-glucosamine + coenzyme A + H+
- Rhea 21332: D-glucosamine + acetyl-CoA = N-acetyl-D-glucosamine + CoA + H(+)
- ModelSEED rxn00895 (Acetyl-CoA:D-glucosamine N-acetyltransferase; R01204; acetyl-CoA:D-glucosamine N-acetyltransferase; glucosamine N-acetyltransferase; glucosamine acetylase; glucosamine acetyltransferase): Acetyl-CoA + GLUM = CoA + H+ + N-Acetyl-D-glucosamine
- ModelSEED rxn19801 (glucosamine acetyltransferase; Acetyl-CoA:D-glucosamine N-acetyltransferase; GLUCOSAMINE-N-ACETYLTRANSFERASE-RXN.c; acetyl-CoA:D-glucosamine N-acetyltransferase; glucosamine N-acetyltransferase; glucosamine acetylase): Acetyl-CoA + GLUM = CoA + H+ + N-Acetyl-D-glucosamine
